EC 3.4.22.15: cathepsin L (BRENDA) (part 14 of 22)

kcat:
- 0.01 s-1 for benzyloxycarbonyl-Gly-Pro-Arg-7-amido-4-methylcoumarin (wild type enzyme); Homo sapiens [Lecaille 2007]
- 0.1 s-1 for 2-aminobenzoyl-Gly-Leu-Arg-Ser-Ser-Lys-Gln-N-(2,4-dinitrophenyl)ethylenediamine (50 mM Na-acetate, 100 mM NaCl, 2.5 mM EDTA, pH 5.5, 37°C); Homo sapiens [Puzer 2004]
- 0.1 s-1 for 2-aminobenzoyl-Lys-Leu-Pro-Ser-Ser-Lys-Gln-N-(2,4-dinitrophenyl)ethylenediamine (50 mM Na-acetate, 100 mM NaCl, 2.5 mM EDTA, pH 5.5, 37°C); Homo sapiens [Puzer 2004]
- 0.2 s-1 for 2-aminobenzoyl-Lys-Leu-Asp-Ser-Ser-Lys-Gln-N-(2,4-dinitrophenyl)ethylenediamine (50 mM Na-acetate, 100 mM NaCl, 2.5 mM EDTA, pH 5.5, 37°C); Homo sapiens [Puzer 2004]
- 0.37 s-1 for Abz-PRKQLAT-acetyl-K-AARKSAK-Dnp (pH and temperature not specified in the publication); Homo sapiens [Adams-Cioaba 2011]
- 0.39 s-1 for L-Phe-L-Arg-7-amido-4-methylcoumarin (in the presence of 0.01 mg/ml heparin sulfate, in 50 mM Na2HPO4, pH 6.5, 100 mM NaCl, 5 mM EDTA, 2.5 mM dithiothreitol, at 25°C); Trypanosoma brucei [Costa 2012]
- 0.4 s-1 for 2-aminobenzoyl-Glu-Glu-epsilon-amino-caproic acid-Glu-Leu-Lys-Leu-Gln-N-(2,4-dinitrophenyl)ethylenediamine (50 mM Na-acetate, 100 mM NaCl, 2.5 mM EDTA, pH 5.5, 37°C); Homo sapiens [Puzer 2004]
- 0.4 s-1 for 2-aminobenzoyl-Lys-Asn-Arg-Ser-Ser-Lys-Gln-N-(2,4-dinitrophenyl)ethylenediamine (50 mM Na-acetate, 100 mM NaCl, 2.5 mM EDTA, pH 5.5, 37°C); Homo sapiens [Puzer 2004]
- 0.4 s-1 for 2-aminobenzoyl-Lys-Asp-Arg-Ser-Ser-Lys-Gln-N-(2,4-dinitrophenyl)ethylenediamine (50 mM Na-acetate, 100 mM NaCl, 2.5 mM EDTA, pH 5.5, 37°C); Homo sapiens [Puzer 2004]
- 0.4 s-1 for 2-aminobenzoyl-Lys-Glu-Arg-Ser-Ser-Lys-Gln-N-(2,4-dinitrophenyl)ethylenediamine (50 mM Na-acetate, 100 mM NaCl, 2.5 mM EDTA, pH 5.5, 37°C); Homo sapiens [Puzer 2004]
- 0.4 s-1 for 2-aminobenzoyl-Lys-Leu-Gly-Ser-Ser-Lys-Gln-N-(2,4-dinitrophenyl)ethylenediamine (50 mM Na-acetate, 100 mM NaCl, 2.5 mM EDTA, pH 5.5, 37°C); Homo sapiens [Puzer 2004]
- 0.4 s-1 for 2-aminobenzoyl-Lys-Leu-Ile-Ser-Ser-Lys-Gln-N-(2,4-dinitrophenyl)ethylenediamine (50 mM Na-acetate, 100 mM NaCl, 2.5 mM EDTA, pH 5.5, 37°C); Homo sapiens [Puzer 2004]
- 0.4 s-1 for 2-aminobenzoyl-Lys-Leu-Met-Ser-Ser-Lys-Gln-N-(2,4-dinitrophenyl)ethylenediamine (50 mM Na-acetate, 100 mM NaCl, 2.5 mM EDTA, pH 5.5, 37°C); Homo sapiens [Puzer 2004]
- 0.4 s-1 for 2-aminobenzoyl-Lys-Thr-Arg-Ser-Ser-Lys-Gln-N-(2,4-dinitrophenyl)ethylenediamine (50 mM Na-acetate, 100 mM NaCl, 2.5 mM EDTA, pH 5.5, 37°C); Homo sapiens [Puzer 2004]
- 0.43 s-1 for L-Phe-L-Arg-7-amido-4-methylcoumarin (in the presence of 0.02 mg/ml heparin sulfate, in 50 mM Na2HPO4, pH 6.5, 100 mM NaCl, 5 mM EDTA, 2.5 mM dithiothreitol, at 25°C); Trypanosoma brucei [Costa 2012]
- 0.45 s-1 for L-Phe-L-Arg-7-amido-4-methylcoumarin (in the presence of 0.005 mg/ml heparin sulfate, in 50 mM Na2HPO4, pH 6.5, 100 mM NaCl, 5 mM EDTA, 2.5 mM dithiothreitol, at 25°C); Trypanosoma brucei [Costa 2012]
- 0.46 s-1 for Abz-PRKQLATKAARKSAK-Dnp (pH and temperature not specified in the publication); Homo sapiens [Adams-Cioaba 2011]
- 0.49 s-1 for Abz-PR-acetyl-K-QLATKAARKSAK-Dnp (pH and temperature not specified in the publication); Homo sapiens [Adams-Cioaba 2011]
- 0.5 s-1 for 2-aminobenzoyl-Lys-Gly-Arg-Ser-Ser-Lys-Gln-N-(2,4-dinitrophenyl)ethylenediamine (50 mM Na-acetate, 100 mM NaCl, 2.5 mM EDTA, pH 5.5, 37°C); Homo sapiens [Puzer 2004]
- 0.5 s-1 for 2-aminobenzoyl-Lys-Leu-Val-Ser-Ser-Lys-Gln-N-(2,4-dinitrophenyl)ethylenediamine (50 mM Na-acetate, 100 mM NaCl, 2.5 mM EDTA, pH 5.5, 37°C); Homo sapiens [Puzer 2004]
- 0.5 s-1 for benzyloxycarbonyl-Gly-Pro-Arg-7-amido-4-methylcoumarin (mutant enzyme L67Y/A205L); Homo sapiens [Lecaille 2007]
- 0.51 s-1 for Abz-PRKQLATKAAR-dimethyl-K-SAK-Dnp (pH and temperature not specified in the publication); Homo sapiens [Adams-Cioaba 2011]
- 0.52 s-1 for L-Phe-L-Arg-7-amido-4-methylcoumarin (in 50 mM Na2HPO4, pH 6.5, 100 mM NaCl, 5 mM EDTA, 2.5 mM dithiothreitol, at 25°C); Trypanosoma brucei [Costa 2012]
- 0.52 s-1 for L-Phe-L-Arg-7-amido-4-methylcoumarin (in the presence of 0.001 mg/ml heparin sulfate, in 50 mM Na2HPO4, pH 6.5, 100 mM NaCl, 5 mM EDTA, 2.5 mM dithiothreitol, at 25°C); Trypanosoma brucei [Costa 2012]
- 0.89 s-1 for L-Val-L-Leu-L-Arg-7-amido-4-methylcoumarin (in 50 mM Na2HPO4, pH 6.5, 100 mM NaCl, 5 mM EDTA, 2.5 mM dithiothreitol, at 25°C); Trypanosoma brucei [Costa 2012]
- 0.9 s-1 for 2-aminobenzoyl-Lys-Leu-Gln-Ser-Ser-Lys-Gln-N-(2,4-dinitrophenyl)ethylenediamine (50 mM Na-acetate, 100 mM NaCl, 2.5 mM EDTA, pH 5.5, 37°C); Homo sapiens [Puzer 2004]
- 1.01 s-1 for L-Phe-L-Arg-7-amido-4-methylcoumarin (in 50 mM Na2HPO4, pH 6.5, 100 mM NaCl, 5 mM EDTA, 2.5 mM dithiothreitol, at 37°C); Trypanosoma brucei [Costa 2012]
- 1.07 s-1 for L-Val-L-Leu-L-Arg-7-amido-4-methylcoumarin (in 50 mM Na2HPO4, pH 6.5, 100 mM NaCl, 5 mM EDTA, 2.5 mM dithiothreitol, at 37°C); Trypanosoma brucei [Costa 2012]
- 1.1 s-1 for 2-aminobenzoyl-Lys-Leu-Ala-Ser-Ser-Lys-Gln-N-(2,4-dinitrophenyl)ethylenediamine (50 mM Na-acetate, 100 mM NaCl, 2.5 mM EDTA, pH 5.5, 37°C); Homo sapiens [Puzer 2004]
- 1.1 s-1 for 2-aminobenzoyl-Lys-Leu-Asn-Ser-Ser-Lys-Gln-N-(2,4-dinitrophenyl)ethylenediamine (50 mM Na-acetate, 100 mM NaCl, 2.5 mM EDTA, pH 5.5, 37°C); Homo sapiens [Puzer 2004]
- 1.17 s-1 for tosyl-Gly-Pro-Arg-7-amido-4-methylcoumarin (wild type enzyme FehCL2, in PBS, pH 7.3, and 100 mM sodium acetate buffer, pH 5.5, each containing 2.5 mM dithiothreitol and 2.5 mM EDTA); Fasciola hepatica [Stack 2008]
- 1.2 s-1 for 2-aminobenzoyl-Glu-Leu-Lys-Leu-Gln-N-(2,4-dinitrophenyl)ethylenediamine (50 mM Na-acetate, 100 mM NaCl, 2.5 mM EDTA, pH 5.5, 37°C); Homo sapiens [Puzer 2004]
- 1.2 s-1 for 2-aminobenzoyl-Lys-Pro-Arg-Ser-Ser-Lys-Gln-N-(2,4-dinitrophenyl)ethylenediamine (50 mM Na-acetate, 100 mM NaCl, 2.5 mM EDTA, pH 5.5, 37°C); Homo sapiens [Puzer 2004]
- 1.3 s-1 for 2-aminobenzoyl-Lys-His-Arg-Ser-Ser-Lys-Gln-N-(2,4-dinitrophenyl)ethylenediamine (50 mM Na-acetate, 100 mM NaCl, 2.5 mM EDTA, pH 5.5, 37°C); Homo sapiens [Puzer 2004]
- 1.3 s-1 for 2-aminobenzoyl-Lys-Leu-His-Ser-Ser-Lys-Gln-N-(2,4-dinitrophenyl)ethylenediamine (50 mM Na-acetate, 100 mM NaCl, 2.5 mM EDTA, pH 5.5, 37°C); Homo sapiens [Puzer 2004]
- 1.3 s-1 for 2-aminobenzoyl-Lys-Leu-Thr-Ser-Ser-Lys-Gln-N-(2,4-dinitrophenyl)ethylenediamine (50 mM Na-acetate, 100 mM NaCl, 2.5 mM EDTA, pH 5.5, 37°C); Homo sapiens [Puzer 2004]
- 1.5 s-1 for 2-aminobenzoyl-Lys-Leu-Ser-Ser-Ser-Lys-Gln-N-(2,4-dinitrophenyl)ethylenediamine (50 mM Na-acetate, 100 mM NaCl, 2.5 mM EDTA, pH 5.5, 37°C); Homo sapiens [Puzer 2004]
- 1.52 s-1 for Pro-Phe-Arg-4-methylcoumarin 7-amide; Cyprinus carpio [Aranishi 1997]
- 1.62 s-1 for benzyloxycarbonyl-Leu-Arg-7-amido-4-methylcoumarin (wild type enzyme FehCL2, in PBS, pH 7.3, and 100 mM sodium acetate buffer, pH 5.5, each containing 2.5 mM dithiothreitol and 2.5 mM EDTA); Fasciola hepatica [Stack 2008]
- 1.67 s-1 for tert-butyloxycarbonyl-Val-Leu-Lys-4-methylcoumarin 7-amide; Cyprinus carpio [Aranishi 1997]
- 1.7 s-1 for 2-aminobenzoyl-Lys-Gln-Arg-Ser-Ser-Lys-Gln-N-(2,4-dinitrophenyl)ethylenediamine (50 mM Na-acetate, 100 mM NaCl, 2.5 mM EDTA, pH 5.5, 37°C); Homo sapiens [Puzer 2004]
- 1.7 s-1 for benzyloxycarbonyl-Phe-Arg-7-amido-4-methylcoumarin (wild type enzyme FehCL2, in PBS, pH 7.3, and 100 mM sodium acetate buffer, pH 5.5, each containing 2.5 mM dithiothreitol and 2.5 mM EDTA); Fasciola hepatica [Stack 2008]
- 1.9 s-1 for 2-aminobenzoyl-Lys-Lys-epsilon-amino-caproic acid-Glu-Leu-Lys-Leu-Gln-N-(2,4-dinitrophenyl)ethylenediamine (50 mM Na-acetate, 100 mM NaCl, 2.5 mM EDTA, pH 5.5, 37°C); Homo sapiens [Puzer 2004]
- 1.9 s-1 for 2-aminobenzoyl-Lys-Ser-Arg-Ser-Ser-Lys-Gln-N-(2,4-dinitrophenyl)ethylenediamine (50 mM Na-acetate, 100 mM NaCl, 2.5 mM EDTA, pH 5.5, 37°C); Homo sapiens [Puzer 2004]
- 1.9 s-1 for 2-aminobenzoyl-Lys-Trp-Arg-Ser-Ser-Lys-Gln-N-(2,4-dinitrophenyl)ethylenediamine (50 mM Na-acetate, 100 mM NaCl, 2.5 mM EDTA, pH 5.5, 37°C); Homo sapiens [Puzer 2004]
- 10 s-1 for benzyloxycarbonyl-Phe-Arg-4-methylcoumarin 7-amide; Homo sapiens [Mason 1986a]
- 12.8 s-1 for N-carbobenzoxy-L-phenylalanine-L-arginine 7-amido-4-methylcoumarin (pH 5.5, 37°C); Apostichopus japonicus [Zhu 2008a]
- 13.5 s-1 for 2-aminobenzoyl-Lys-Phe-Arg-Ser-Ser-Lys-Gln-N-(2,4-dinitrophenyl)ethylenediamine (50 mM Na-acetate, 100 mM NaCl, 2.5 mM EDTA, pH 5.5, 37°C); Homo sapiens [Puzer 2004]
- 15.8 s-1 for benzyloxycarbonyl-Phe-Arg-4-methylcoumarin 7-amide; Oncorhynchus keta [Yamashita 1990]
- 17 s-1 for benzyloxycarbonyl-Phe-Arg-4-methylcoumarin 7-amide; Homo sapiens [Mason 1986a]
- 17.4 s-1 for Abz-3-biphenyl-L-Ala-Arg-Ala-Ala-Tyr(3-NO2)-NH2 (in 50 mM Mes buffer (pH 6.0) containing 5 mM dithiothreitol, at 37°C); Homo sapiens [Legowska 2014]
- 17.6 s-1 for benzyloxycarbonyl-Leu-Arg-7-amido-4-methylcoumarin (wild type enzyme); Homo sapiens [Lecaille 2007]
- 19.8 s-1 for benzyloxycarbonyl-Lys-p-nitrophenyl ester; Rattus norvegicus [Kirschke 1982]
- 2-3.7 s-1 for benzyloxycarbonyl-Phe-Arg-7-amido-4-methylcoumarin; Hypophthalmichthys molitrix [Liu 2006b]
- 2.1 s-1 for 2-aminobenzoyl-Val-Leu-Arg-Ser-Ser-Lys-Gln-N-(2,4-dinitrophenyl)ethylenediamine (50 mM Na-acetate, 100 mM NaCl, 2.5 mM EDTA, pH 5.5, 37°C); Homo sapiens [Puzer 2004]
- 2.3 s-1 for 2-aminobenzoyl-Ile-Leu-Arg-Ser-Ser-Lys-Gln-N-(2,4-dinitrophenyl)ethylenediamine (50 mM Na-acetate, 100 mM NaCl, 2.5 mM EDTA, pH 5.5, 37°C); Homo sapiens [Puzer 2004]
- 2.3 s-1 for 2-aminobenzoyl-Lys-Ile-Arg-Ser-Ser-Lys-Gln-N-(2,4-dinitrophenyl)ethylenediamine (50 mM Na-acetate, 100 mM NaCl, 2.5 mM EDTA, pH 5.5, 37°C); Homo sapiens [Puzer 2004]
- 2.3 s-1 for 2-aminobenzoyl-Lys-Leu-Arg-Ser-Asn-Lys-Gln-N-(2,4-dinitrophenyl)ethylenediamine (50 mM Na-acetate, 100 mM NaCl, 2.5 mM EDTA, pH 5.5, 37°C); Homo sapiens [Puzer 2004]
- 2.4 s-1 for 2-aminobenzoyl-Lys-Leu-Arg-Ser-Ile-Lys-Gln-N-(2,4-dinitrophenyl)ethylenediamine (50 mM Na-acetate, 100 mM NaCl, 2.5 mM EDTA, pH 5.5, 37°C); Homo sapiens [Puzer 2004]
- 2.48 s-1 for tert-butyloxycarbonyl-Ala-Gly-Pro-Arg-7-amido-4-methylcoumarin (wild type enzyme FehCL2, in PBS, pH 7.3, and 100 mM sodium acetate buffer, pH 5.5, each containing 2.5 mM dithiothreitol and 2.5 mM EDTA); Fasciola hepatica [Stack 2008]
- 2.6 s-1 for 2-aminobenzoyl-Lys-Leu-Glu-Ser-Ser-Lys-Gln-N-(2,4-dinitrophenyl)ethylenediamine (50 mM Na-acetate, 100 mM NaCl, 2.5 mM EDTA, pH 5.5, 37°C); Homo sapiens [Puzer 2004]
- 2.64 s-1 for benzyloxycarbonyl-Pro-Arg-7-amido-4-methylcoumarin (wild type enzyme FehCL2, in PBS, pH 7.3, and 100 mM sodium acetate buffer, pH 5.5, each containing 2.5 mM dithiothreitol and 2.5 mM EDTA); Fasciola hepatica [Stack 2008]
- 20 s-1 for benzyloxycarbonyl-Phe-Arg-4-methylcoumarin 7-amide; Oryctolagus cuniculus [Mason 1986a, Mason 1984]
- 20.5 s-1 for benzyloxycarbonyl-Phe-Arg-7-amido-4-methylcoumarin (mutant enzyme L67Y/A205L); Homo sapiens [Lecaille 2007]
- 25.8 s-1 for benzyloxycarbonyl-Phe-Arg-4-methylcoumarin 7-amide; Homo sapiens [Baricos 1988]
- 26 s-1 for benzyloxycarbonyl-Phe-Arg-4-methylcoumarin 7-amide; Rattus norvegicus [Mason 1986a, Kirschke 1982]
- 26.6 s-1 for Leu-Trp-Met-Arg-Phe-Ala; Rattus norvegicus [Marks 1987]
- 27 s-1 for Abz-3-biphenyl-L-Ala-Arg-Ala-Gln-Tyr(3-NO2)-NH2 (in 50 mM Mes buffer (pH 6.0) containing 5 mM dithiothreitol, at 37°C); Homo sapiens [Legowska 2014]
- 27.2 s-1 for benzyloxycarbonyl-Leu-Arg-7-amido-4-methylcoumarin (mutant enzyme L67Y/A205L); Homo sapiens [Lecaille 2007]
- 3.1 s-1 for 2-aminobenzoyl-Lys-Leu-Lys-Ser-Ser-Lys-Gln-N-(2,4-dinitrophenyl)ethylenediamine (50 mM Na-acetate, 100 mM NaCl, 2.5 mM EDTA, pH 5.5, 37°C); Homo sapiens [Puzer 2004]
- 3.2 s-1 for 2-aminobenzoyl-Lys-Arg-Arg-Ser-Ser-Lys-Gln-N-(2,4-dinitrophenyl)ethylenediamine (50 mM Na-acetate, 100 mM NaCl, 2.5 mM EDTA, pH 5.5, 37°C); Homo sapiens [Puzer 2004]
- 3.2 s-1 for 2-aminobenzoyl-Lys-Leu-Arg-Ser-Val-Lys-Gln-N-(2,4-dinitrophenyl)ethylenediamine (50 mM Na-acetate, 100 mM NaCl, 2.5 mM EDTA, pH 5.5, 37°C); Homo sapiens [Puzer 2004]
- 3.4 s-1 for 2-aminobenzoyl-Lys-Leu-Arg-Gly-Ser-Lys-Gln-N-(2,4-dinitrophenyl)ethylenediamine (50 mM Na-acetate, 100 mM NaCl, 2.5 mM EDTA, pH 5.5, 37°C); Homo sapiens [Puzer 2004]
- 3.5 s-1 for 2-aminobenzoyl-Asn-Leu-Arg-Ser-Ser-Lys-Gln-N-(2,4-dinitrophenyl)ethylenediamine (50 mM Na-acetate, 100 mM NaCl, 2.5 mM EDTA, pH 5.5, 37°C); Homo sapiens [Puzer 2004]
- 3.6 s-1 for 2-aminobenzoyl-Lys-Leu-Arg-Ser-Arg-Lys-Gln-N-(2,4-dinitrophenyl)ethylenediamine (50 mM Na-acetate, 100 mM NaCl, 2.5 mM EDTA, pH 5.5, 37°C); Homo sapiens [Puzer 2004]
- 3.7 s-1 for 2-aminobenzoyl-Lys-Leu-Arg-Arg-Ser-Lys-Gln-N-(2,4-dinitrophenyl)ethylenediamine (50 mM Na-acetate, 100 mM NaCl, 2.5 mM EDTA, pH 5.5, 37°C); Homo sapiens [Puzer 2004]
- 3.7 s-1 for 2-aminobenzoyl-Lys-Leu-Arg-Ser-His-Lys-Gln-N-(2,4-dinitrophenyl)ethylenediamine (50 mM Na-acetate, 100 mM NaCl, 2.5 mM EDTA, pH 5.5, 37°C); Homo sapiens [Puzer 2004]
- 3.8 s-1 for 2-aminobenzoyl-Arg-Leu-Arg-Ser-Ser-Lys-Gln-N-(2,4-dinitrophenyl)ethylenediamine (50 mM Na-acetate, 100 mM NaCl, 2.5 mM EDTA, pH 5.5, 37°C); Homo sapiens [Puzer 2004]
- 3.8 s-1 for 2-aminobenzoyl-Gln-Leu-Arg-Ser-Ser-Lys-Gln-N-(2,4-dinitrophenyl)ethylenediamine (50 mM Na-acetate, 100 mM NaCl, 2.5 mM EDTA, pH 5.5, 37°C); Homo sapiens [Puzer 2004]
- 3.9 s-1 for 2-aminobenzoyl-Lys-Leu-Arg-Ile-Ser-Lys-Gln-N-(2,4-dinitrophenyl)ethylenediamine (50 mM Na-acetate, 100 mM NaCl, 2.5 mM EDTA, pH 5.5, 37°C); Homo sapiens [Puzer 2004]
- 30 s-1 for benzyloxycarbonyl-Phe-Arg-4-methylcoumarin 7-amide; Gallus gallus, Ovis aries [Dufour 1987, Mason 1986a]
- 33.9 s-1 for leucine enkephalin; Rattus norvegicus [Marks 1987]
- 39 s-1 for benzyloxycarbonyl-Phe-Arg-4-methylcoumarin 7-amide (recombinant enzyme expressed Escherichia coli); Homo sapiens [Nomura 1996]
- 4 s-1 for 2-aminobenzoyl-Glu-Leu-Arg-Ser-Ser-Lys-Gln-N-(2,4-dinitrophenyl)ethylenediamine (50 mM Na-acetate, 100 mM NaCl, 2.5 mM EDTA, pH 5.5, 37°C); Homo sapiens [Puzer 2004]
- 4 s-1 for 2-aminobenzoyl-Lys-Met-Arg-Ser-Ser-Lys-Gln-N-(2,4-dinitrophenyl)ethylenediamine (50 mM Na-acetate, 100 mM NaCl, 2.5 mM EDTA, pH 5.5, 37°C); Homo sapiens [Puzer 2004]
- 4.1 s-1 for 2-aminobenzoyl-Lys-Leu-Arg-Ser-Ala-Lys-Gln-N-(2,4-dinitrophenyl)ethylenediamine (50 mM Na-acetate, 100 mM NaCl, 2.5 mM EDTA, pH 5.5, 37°C); Homo sapiens [Puzer 2004]
- 4.1 s-1 for 2-aminobenzoyl-Lys-Leu-Arg-Ser-Glu-Lys-Gln-N-(2,4-dinitrophenyl)ethylenediamine (50 mM Na-acetate, 100 mM NaCl, 2.5 mM EDTA, pH 5.5, 37°C); Homo sapiens [Puzer 2004]
- 4.2 s-1 for 2-aminobenzoyl-Lys-Leu-Arg-Ser-Gln-Lys-Gln-N-(2,4-dinitrophenyl)ethylenediamine (50 mM Na-acetate, 100 mM NaCl, 2.5 mM EDTA, pH 5.5, 37°C); Homo sapiens [Puzer 2004]
- 4.6 s-1 for 2-aminobenzoyl-Lys-Leu-Arg-Ser-Ser-Lys-Gln-N-(2,4-dinitrophenyl)ethylenediamine (50 mM Na-acetate, 100 mM NaCl, 2.5 mM EDTA, pH 5.5, 37°C); Homo sapiens [Puzer 2004]
- 4.8 s-1 for 2-aminobenzoyl-Lys-Leu-Arg-Ser-Gly-Lys-Gln-N-(2,4-dinitrophenyl)ethylenediamine (50 mM Na-acetate, 100 mM NaCl, 2.5 mM EDTA, pH 5.5, 37°C); Homo sapiens [Puzer 2004]
- 4.9 s-1 for 2-aminobenzoyl-Lys-Leu-Arg-Glu-Ser-Lys-Gln-N-(2,4-dinitrophenyl)ethylenediamine (50 mM Na-acetate, 100 mM NaCl, 2.5 mM EDTA, pH 5.5, 37°C); Homo sapiens [Puzer 2004]
- 43.2 s-1 for methionine enkephalin-Arg-Phe; Rattus norvegicus [Marks 1987]
- 5.01 s-1 for Abz-3-biphenyl-L-Ala-Arg-Ala-Ser-Tyr(3-NO2)-NH2 (in 50 mM Mes buffer (pH 6.0) containing 5 mM dithiothreitol, at 37°C); Homo sapiens [Legowska 2014]
- 5.3 s-1 for 2-aminobenzoyl-Ala-Leu-Arg-Ser-Ser-Lys-Gln-N-(2,4-dinitrophenyl)ethylenediamine (50 mM Na-acetate, 100 mM NaCl, 2.5 mM EDTA, pH 5.5, 37°C); Homo sapiens [Puzer 2004]
- 5.4 s-1 for benzyloxycarbonyl-Phe-Arg-7-amido-4-methylcoumarin (wild type enzyme); Homo sapiens [Lecaille 2007]
- 5.5 s-1 for 2-aminobenzoyl-Lys-Leu-Arg-Val-Ser-Lys-Gln-N-(2,4-dinitrophenyl)ethylenediamine (50 mM Na-acetate, 100 mM NaCl, 2.5 mM EDTA, pH 5.5, 37°C); Homo sapiens [Puzer 2004]
- 5.53 s-1 for benzyloxycarbonyl-Phe-Arg-4-methylcoumarin 7-amide; Rattus norvegicus [Marks 1987]
- 5.8 s-1 for 2-aminobenzoyl-Lys-Leu-Arg-Gln-Ser-Lys-Gln-N-(2,4-dinitrophenyl)ethylenediamine (50 mM Na-acetate, 100 mM NaCl, 2.5 mM EDTA, pH 5.5, 37°C); Homo sapiens [Puzer 2004]
- 5.9 s-1 for 2-aminobenzoyl-His-Leu-Arg-Ser-Ser-Lys-Gln-N-(2,4-dinitrophenyl)ethylenediamine (50 mM Na-acetate, 100 mM NaCl, 2.5 mM EDTA, pH 5.5, 37°C); Homo sapiens [Puzer 2004]
- 50 s-1 for benzyloxycarbonyl-Phe-Arg-4-methylcoumarin 7-amide (recombinant enzyme expressed in mouse myeloma clls); Homo sapiens [Nomura 1996]
- 6 s-1 for 2-aminobenzoyl-Lys-Leu-Arg-Ser-Pro-Lys-Gln-N-(2,4-dinitrophenyl)ethylenediamine (50 mM Na-acetate, 100 mM NaCl, 2.5 mM EDTA, pH 5.5, 37°C); Homo sapiens [Puzer 2004]
- 6.2 s-1 for benzyloxycarbonyl-Phe-Arg-7-amido-4-methylcoumarin; Agama stellio stellio [Al-Jassabi 2000]
- 6.3 s-1 for 2-aminobenzoyl-Lys-Leu-Arg-Asn-Ser-Lys-Gln-N-(2,4-dinitrophenyl)ethylenediamine (50 mM Na-acetate, 100 mM NaCl, 2.5 mM EDTA, pH 5.5, 37°C); Homo sapiens [Puzer 2004]
- 6.4 s-1 for 2-aminobenzoyl-Lys-Val-Arg-Ser-Ser-Lys-Gln-N-(2,4-dinitrophenyl)ethylenediamine (50 mM Na-acetate, 100 mM NaCl, 2.5 mM EDTA, pH 5.5, 37°C); Homo sapiens [Puzer 2004]
- 7.3 s-1 for 2-aminobenzoyl-Lys-Leu-Arg-His-Ser-Lys-Gln-N-(2,4-dinitrophenyl)ethylenediamine (50 mM Na-acetate, 100 mM NaCl, 2.5 mM EDTA, pH 5.5, 37°C); Homo sapiens [Puzer 2004]
- 7.8 s-1 for 2-aminobenzoyl-Lys-Tyr-Arg-Ser-Ser-Lys-Gln-N-(2,4-dinitrophenyl)ethylenediamine (50 mM Na-acetate, 100 mM NaCl, 2.5 mM EDTA, pH 5.5, 37°C); Homo sapiens [Puzer 2004]
- 9.5 s-1 for benzyloxycarbonyl-Phe-Arg-4-methylcoumarin 7-amide; Cyprinus carpio [Aranishi 1997]

kcat/KM:
- 10.1 mM-1 s-1 for tert-butyloxycarbonyl-L-Asp-L-Pro-L-Arg-7-amido-4-methylcoumarin (wild type enzyme, at pH 5.5, in the presence of 10 mM cysteine-HCl, at 37°C); Fasciola hepatica [Norbury 2011]
- 1088 mM-1 s-1 for L-Phe-L-Arg-7-amido-4-methylcoumarin (in the presence of 0.01 mg/ml heparin sulfate, in 50 mM Na2HPO4, pH 6.5, 100 mM NaCl, 5 mM EDTA, 2.5 mM dithiothreitol, at 25°C); Trypanosoma brucei [Costa 2012]
- 11.3 mM-1 s-1 for tert-butyloxycarbonyl-L-Asp-L-Pro-L-Arg-7-amido-4-methylcoumarin (wild type enzyme, at pH 5.5, in the presence of 10 mM cysteine-HCl, at 37°C); Fasciola gigantica [Norbury 2011]
- 1119 mM-1 s-1 for L-Phe-L-Arg-7-amido-4-methylcoumarin (in the presence of 0.001 mg/ml heparin sulfate, in 50 mM Na2HPO4, pH 6.5, 100 mM NaCl, 5 mM EDTA, 2.5 mM dithiothreitol, at 25°C); Trypanosoma brucei [Costa 2012]
- 1121 mM-1 s-1 for L-Phe-L-Arg-7-amido-4-methylcoumarin (in the presence of 0.005 mg/ml heparin sulfate, in 50 mM Na2HPO4, pH 6.5, 100 mM NaCl, 5 mM EDTA, 2.5 mM dithiothreitol, at 25°C); Trypanosoma brucei [Costa 2012]
- 11400 mM-1 s-1 for Abz-3-biphenyl-L-Ala-Arg-Ala-Ala-Tyr(3-NO2)-NH2 (in 50 mM Mes buffer (pH 6.0) containing 5 mM dithiothreitol, at 37°C); Homo sapiens [Legowska 2014]
- 1187 mM-1 s-1 for L-Phe-L-Arg-7-amido-4-methylcoumarin (in 50 mM Na2HPO4, pH 6.5, 100 mM NaCl, 5 mM EDTA, 2.5 mM dithiothreitol, at 25°C); Trypanosoma brucei [Costa 2012]
- 119 mM-1 s-1 for tert-butyloxycarbonyl-L-Ala-Gly-L-Pro-L-Arg-7-amido-4-methylcoumarin (mutant enzyme L69W, at pH 5.5, in the presence of 10 mM cysteine-HCl, at 37°C); Fasciola hepatica [Norbury 2011]
- 1390 mM-1 s-1 for tert-butyloxycarbonyl-L-Val-L-Leu-L-Lys-7-amido-4-methylcoumarin (mutant enzyme L69W, at pH 5.5, in the presence of 10 mM cysteine-HCl, at 37°C); Fasciola hepatica [Norbury 2011]
- 149 mM-1 s-1 for L-Pro-L-Phe-L-Arg-7-amido-4-methylcoumarin (wild type enzyme, at pH 5.5, in the presence of 10 mM cysteine-HCl, at 37°C); Fasciola hepatica [Norbury 2011]
- 152 mM-1 s-1 for L-Phe-L-Arg-7-amido-4-methylcoumarin (mutant enzyme L69W, at pH 5.5, in the presence of 10 mM cysteine-HCl, at 37°C); Fasciola hepatica [Norbury 2011]
- 155.3 mM-1 s-1 for L-Val-L-Leu-L-Arg-7-amido-4-methylcoumarin (in 50 mM Na2HPO4, pH 6.5, 100 mM NaCl, 5 mM EDTA, 2.5 mM dithiothreitol, at 37°C); Trypanosoma brucei [Costa 2012]
- 16.6 mM-1 s-1 for tert-butyloxycarbonyl-L-Ala-Gly-L-Pro-L-Arg-7-amido-4-methylcoumarin (wild type enzyme, at pH 5.5, in the presence of 10 mM cysteine-HCl, at 37°C); Fasciola hepatica [Norbury 2011]
- 18.1 mM-1 s-1 for benzoyl-L-Phe-L-Val-L-Arg-7-amido-4-methylcoumarin (wild type enzyme, at pH 5.5, in the presence of 10 mM cysteine-HCl, at 37°C); Fasciola gigantica [Norbury 2011]
- 182 mM-1 s-1 for benzoyl-L-Phe-L-Val-L-Arg-7-amido-4-methylcoumarin (mutant enzyme L69W, at pH 5.5, in the presence of 10 mM cysteine-HCl, at 37°C); Fasciola hepatica [Norbury 2011]
- 18600 mM-1 s-1 for Abz-3-biphenyl-L-Ala-Arg-Ala-Ser-Tyr(3-NO2)-NH2 (in 50 mM Mes buffer (pH 6.0) containing 5 mM dithiothreitol, at 37°C); Homo sapiens [Legowska 2014]
- 211 mM-1 s-1 for L-Pro-L-Phe-L-Arg-7-amido-4-methylcoumarin (mutant enzyme L69W, at pH 5.5, in the presence of 10 mM cysteine-HCl, at 37°C); Fasciola hepatica [Norbury 2011]
- 22.4 mM-1 s-1 for tert-butyloxycarbonyl-L-Val-L-Pro-L-Arg-7-amido-4-methylcoumarin (wild type enzyme, at pH 5.5, in the presence of 10 mM cysteine-HCl, at 37°C); Fasciola hepatica [Norbury 2011]
- 24.4 mM-1 s-1 for tosyl-Gly-L-Pro-L-Arg-7-amido-4-methylcoumarin (wild type enzyme, at pH 5.5, in the presence of 10 mM cysteine-HCl, at 37°C); Fasciola hepatica [Norbury 2011]
- 26000 mM-1 s-1 for Abz-3-biphenyl-L-Ala-Arg-Ala-Gln-Tyr(3-NO2)-NH2 (in 50 mM Mes buffer (pH 6.0) containing 5 mM dithiothreitol, at 37°C); Homo sapiens [Legowska 2014]
- 2900 mM-1 s-1 for Abz-PR-acetyl-K-QLATKAARKSAK-Dnp (pH and temperature not specified in the publication); Homo sapiens [Adams-Cioaba 2011]
- 308 mM-1 s-1 for D-Val-Leu-Arg-7-amido-4-methylcoumarin (mutant enzyme L69W, at pH 5.5, in the presence of 10 mM cysteine-HCl, at 37°C); Fasciola hepatica [Norbury 2011]
- 3148 mM-1 s-1 for L-Phe-L-Arg-7-amido-4-methylcoumarin (in 50 mM Na2HPO4, pH 6.5, 100 mM NaCl, 5 mM EDTA, 2.5 mM dithiothreitol, at 37°C); Trypanosoma brucei [Costa 2012]
- 33.8 mM-1 s-1 for tert-butyloxycarbonyl-L-Ala-Gly-L-Pro-L-Arg-7-amido-4-methylcoumarin (wild type enzyme, at pH 5.5, in the presence of 10 mM cysteine-HCl, at 37°C); Fasciola gigantica [Norbury 2011]
- 38.3 mM-1 s-1 for D-Val-Leu-Arg-7-amido-4-methylcoumarin (wild type enzyme, at pH 5.5, in the presence of 10 mM cysteine-HCl, at 37°C); Fasciola gigantica [Norbury 2011]
- 38.5 mM-1 s-1 for tosyl-Gly-L-Pro-L-Arg-7-amido-4-methylcoumarin (wild type enzyme, at pH 5.5, in the presence of 10 mM cysteine-HCl, at 37°C); Fasciola gigantica [Norbury 2011]
- 474 mM-1 s-1 for L-Phe-L-Arg-7-amido-4-methylcoumarin (wild type enzyme, at pH 5.5, in the presence of 10 mM cysteine-HCl, at 37°C); Fasciola hepatica [Norbury 2011]
- 5.01 mM-1 s-1 for tert-butyloxycarbonyl-L-Val-L-Pro-L-Arg-7-amido-4-methylcoumarin (wild type enzyme, at pH 5.5, in the presence of 10 mM cysteine-HCl, at 37°C); Fasciola gigantica [Norbury 2011]
- 52.7 mM-1 s-1 for tert-butyloxycarbonyl-L-Val-L-Pro-L-Arg-7-amido-4-methylcoumarin (mutant enzyme L69W, at pH 5.5, in the presence of 10 mM cysteine-HCl, at 37°C); Fasciola hepatica [Norbury 2011]
- 5300 mM-1 s-1 for Abz-PRKQLATKAAR-dimethyl-K-SAK-Dnp (pH and temperature not specified in the publication); Homo sapiens [Adams-Cioaba 2011]
- 5420 mM-1 s-1 for D-Val-Leu-Arg-7-amido-4-methylcoumarin (wild type enzyme, at pH 5.5, in the presence of 10 mM cysteine-HCl, at 37°C); Fasciola hepatica [Norbury 2011]
- 6.75 mM-1 s-1 for tert-butyloxycarbonyl-L-Val-L-Leu-L-Lys-7-amido-4-methylcoumarin (wild type enzyme, at pH 5.5, in the presence of 10 mM cysteine-HCl, at 37°C); Fasciola gigantica [Norbury 2011]
- 6100 mM-1 s-1 for Abz-PRKQLATKAARKSAK-Dnp (pH and temperature not specified in the publication); Homo sapiens [Adams-Cioaba 2011]
- 6700 mM-1 s-1 for Abz-PRKQLAT-acetyl-K-AARKSAK-Dnp (pH and temperature not specified in the publication); Homo sapiens [Adams-Cioaba 2011]
- 71.6 mM-1 s-1 for L-Val-L-Leu-L-Arg-7-amido-4-methylcoumarin (in 50 mM Na2HPO4, pH 6.5, 100 mM NaCl, 5 mM EDTA, 2.5 mM dithiothreitol, at 25°C); Trypanosoma brucei [Costa 2012]
- 7220 mM-1 s-1 for tert-butyloxycarbonyl-L-Val-L-Leu-L-Lys-7-amido-4-methylcoumarin (wild type enzyme, at pH 5.5, in the presence of 10 mM cysteine-HCl, at 37°C); Fasciola hepatica [Norbury 2011]
- 75.2 mM-1 s-1 for tert-butyloxycarbonyl-L-Asp-L-Pro-L-Arg-7-amido-4-methylcoumarin (mutant enzyme L69W, at pH 5.5, in the presence of 10 mM cysteine-HCl, at 37°C); Fasciola hepatica [Norbury 2011]
- 781 mM-1 s-1 for benzoyl-L-Phe-L-Val-L-Arg-7-amido-4-methylcoumarin (wild type enzyme, at pH 5.5, in the presence of 10 mM cysteine-HCl, at 37°C); Fasciola hepatica [Norbury 2011]
- 84.3 mM-1 s-1 for tosyl-Gly-L-Pro-L-Arg-7-amido-4-methylcoumarin (mutant enzyme L69W, at pH 5.5, in the presence of 10 mM cysteine-HCl, at 37°C); Fasciola hepatica [Norbury 2011]
- 999.8 mM-1 s-1 for L-Phe-L-Arg-7-amido-4-methylcoumarin (in the presence of 0.02 mg/ml heparin sulfate, in 50 mM Na2HPO4, pH 6.5, 100 mM NaCl, 5 mM EDTA, 2.5 mM dithiothreitol, at 25°C); Trypanosoma brucei [Costa 2012]

Specific activity:
- high glucose concentration dose-dependently reduces cathepsin L activity (up to approx. 65% of initial activity), dose range tested 5.5 mM to 30 mM, substrat N-benzyloxycarbonyl-Phe-Arg-4-methoxy-beta-naphthylamide, fluorogenic assay; Homo sapiens [Urbich 2008]
- high glucose concentrations dose-dependently reduce matrix degrading activity of endothelial progenitor cells, dose range tested 5.5 mM to 30 mM; Homo sapiens [Urbich 2008]
- reduced cathepsin L activity in patients with diabetes; Homo sapiens [Urbich 2008]
- the crude extract has a specific activity of 110 units/mg protein, the 15fold purified enzyme has a specific activity of 1644 units/mg protein at pH 4.5 and 55°C, one enzyme unit is defined as the absorbance at 380 nm given by 0.001 mM of free 7-amino-4-methylcoumarin per min; Dosidicus gigas [Cardenas-Lopez 2009]
- 0.008 µmol/min/mg (tert-butoxycarbonyl-Val-Pro-Arg-methylcoumarin 7-amide, 0484 nM enzyme, 50 mM sodium acetate, 1 mM dithiothreitol, pH 5.0, 24°C); Spodoptera frugiperda [Johnson 2005]
- 0.01 µmol/min/mg (tert-butoxycarbonyl-Arg-Val-Arg-Arg-methylcoumarin 7-amide, 0484 nM enzyme, 50 mM sodium acetate, 1 mM dithiothreitol, pH 5.0, 24°C); Spodoptera frugiperda [Johnson 2005]
- 0.012 µmol/min/mg (succinyl-Leu-Leu-Val-Tyr-methylcoumarin 7-amide, 0484 nM enzyme, 50 mM sodium acetate, 1 mM dithiothreitol, pH 5.0, 24°C); Spodoptera frugiperda [Johnson 2005]
- 0.03 µmol/min/mg (tert-butoxycarbonyl-Arg-Arg-methylcoumarin 7-amide, 0484 nM enzyme, 50 mM sodium acetate, 1 mM dithiothreitol, pH 5.0, 24°C); Spodoptera frugiperda [Johnson 2005]
- 0.0517 µmol/min/mg; Rattus norvegicus [Kirschke 1977]
- 0.12 µmol/min/mg (crude extract); Hypophthalmichthys molitrix [Liu 2006b]
- 0.36 µmol/min/mg (Leu-Tyr-methylcoumarin 7-amide, 0484 nM enzyme, 50 mM sodium acetate, 1 mM dithiothreitol, pH 5.0, 24°C); Spodoptera frugiperda [Johnson 2005]
- 0.38 µmol/min/mg (succinly-Ala-Phe-Lys-methylcoumarin 7-amide, 0484 nM enzyme, 50 mM sodium acetate, 1 mM dithiothreitol, pH 5.0, 24°C); Spodoptera frugiperda [Johnson 2005]
- 11 µmol/min/mg (benzyloxycarbonyl-Phe-Arg-4-methylcoumarin 7-amide, 0484 nM enzyme, 50 mM sodium acetate, 1 mM dithiothreitol, pH 5.0, 24°C); Spodoptera frugiperda [Johnson 2005]
- 2.35 µmol/min/mg; Rattus norvegicus [Reddy 1992]
- 2500 µmol/min/mg; Gallus gallus [Dufour 1987]
- 26.2 µmol/min/mg; Rattus norvegicus [Bando 1986]
- 3.9 µmol/min/mg (Pro-Phe-Arg-4-methylcoumarin 7-amide, 0484 nM enzyme, 50 mM sodium acetate, 1 mM dithiothreitol, pH 5.0, 24°C); Spodoptera frugiperda [Johnson 2005]
- 34.4 µmol/min/mg; Oryctolagus cuniculus [Mason 1984]
- 59.9 µmol/min/mg (pH 5.5, 37°C); Apostichopus japonicus [Zhu 2008a]
- 6 µmol/min/mg (after 48.4fold purification); Hypophthalmichthys molitrix [Liu 2006b]
- 8.7 µmol/min/mg (benzyloxycarbonyl-Leu-Arg-4-methylcoumarin 7-amide, 0484 nM enzyme, 50 mM sodium acetate, 1 mM dithiothreitol, pH 5.0, 24°C); Spodoptera frugiperda [Johnson 2005]

References:
[Baricos 1988] Baricos, W.H.; Zhou, Y.; Mason, R.W.; Barrett, A.J. Human kidney cathepsins B and L. Characterization and potential role in degradation of glomerular basement membrane (1988), Biochem. J., 252, 301-304.
[Marks 1987] Marks, N.; Berg, M.J. Rat brain cathepsin L: characterization and differentiation from cathepsin B utilizing opioid peptides (1987), Arch. Biochem. Biophys., 259, 131-143.
[Dufour 1987] Dufour, E.; Obled, A.; Valin, C.; Bechet, D.; Ribadeau-Dumas, B.; Huet, J.C. Purification and amino acid sequence of chicken liver cathepsin L (1987), Biochemistry, 26, 5689-5695.
[Mason 1986a] Mason, R.W. Species variants of cathepsin L and their immunological identification (1986), Biochem. J., 240, 285-288.
[Bando 1986] Bando, Y.; Kominami, E.; Katunuma, N. Purification and tissue distribution of rat cathepsin L (1986), J. Biochem., 100, 35-42.
[Mason 1984] Mason, R.W.; Taylor, M.A.J.; Etherington, D.J. The purification and properties of cathepsin L from rabbit liver (1984), Biochem. J., 217, 209-217.
[Kirschke 1982] Kirschke, H.; Kembhavi, A.A.; Bohley, P.; Barrett, A.J. Action of rat liver cathepsin L on collagen and other substrates (1982), Biochem. J., 201, 376-372.
[Aranishi 1997] Aranishi, F.; Ogata, H.; Hara, K.; Osatomi, K.; Ishihara, T.M. Purification and characterization of cathepsin L from hepatopancreas of carp Cyprinus carpio (1997), Comp. Biochem. Physiol. B, 118, 531-537.
[Kirschke 1977] Kirschke, H.; Langner, J.; Wiederanders, B.; Ansorge, S.; Bohley, P. Cathepsin L. A new proteinase from rat-liver lysosomes (1977), Eur. J. Biochem., 74, 293-301.
[Reddy 1992] Reddy, C.K.; Dhar, S.C. Purification and characterization of collagenolytic property of renal cathepsin L from arthritic rat (1992), Int. J. Biochem., 24, 1465-1473.
[Nomura 1996] Nomura, T.; Fujishima, A.; Fujisawa, Y. Characterization and crystallization of recombinant human cathepsin L (1996), Biochem. Biophys. Res. Commun., 228, 792-796.
[Yamashita 1990] Yamashita, M.; Konagaya, S. Purification and characterization of cathepsin I from the white muscle of chum salmon, Oncorhynchus keta (1990), Comp. Biochem. Physiol. B, 96, 247-252.
[Al-Jassabi 2000] Al-Jassabi, S. Purification and characterization of cathepsin L from skeletal muscle of the lizard Agama stellio stellio (2000), Biochemistry (Moscow), 65, 959-962.
[Puzer 2004] Puzer, L.; Cotrin, S.S.; Alves, M.F.; Egborge, T.; Araujo, M.S.; Juliano, M.A.; Juliano, L.; Broemme, D.; Carmona, A.K. Comparative substrate specificity analysis of recombinant human cathepsin V and cathepsin L (2004), Arch. Biochem. Biophys., 430, 274-283.
[Johnson 2005] Johnson, G.D.; Jiang, W. Characterization of cathepsin L secreted by Sf21 insect cells (2005), Arch. Biochem. Biophys., 444, 7-14.
[Liu 2006b] Liu, H.; Yin, L.; Zhang, N.; Li, S.; Ma, C. Purification and characterization of cathepsin L from the muscle of silver carp (Hypophthalmichthys molitrix) (2006), J. Agric. Food Chem., 54, 9584-9591.
[Stack 2008] Stack, C.M.; Caffrey, C.R.; Donnelly, S.M.; Seshaadri, A.; Lowther, J.; Tort, J.F.; Collins, P.R.; Robinson, M.W.; Xu, W.; McKerrow, J.H.; Craik, C.S.; Geiger, S.R.; Marion, R.; Brinen, L.S.; Dalton, J.P. Structural and functional relationships in the virulence-associated cathepsin L proteases of the parasitic liver fluke, Fasciola hepatica (2008), J. Biol. Chem., 283, 9896-9908.
[Lecaille 2007] Lecaille, F.; Chowdhury, S.; Purisima, E.; Broemme, D.; Lalmanach, G. The S2 subsites of cathepsins K and L and their contribution to collagen degradation (2007), Protein Sci., 16, 662-670.
[Zhu 2008a] Zhu, B.W.; Zhao, L.L.; Sun, L.M.; Li, D.M.; Murata, Y.; Yu, L.; Zhang, L. Purification and characterization of a cathepsin L-like enzyme from the body wall of the sea cucumber Stichopus japonicus (2008), Biosci. Biotechnol. Biochem., 72, 1430-1437.
[Urbich 2008] Urbich, C.; Dernbach, E.; Roessig, L.; Zeiher, A.M.; Dimmeler, S. High glucose reduces cathepsin L activity and impairs invasion of circulating progenitor cells (2008), J. Mol. Cell. Cardiol., 45, 429-436.
[Cardenas-Lopez 2009] Cardenas-Lopez, J.; Haard, N. Identification of a cysteine proteinase from Jumbo squid (Dosidicus gigas) hepatopancreas as cathepsin L (2009), Food Chem., 112, 442-447.
[Costa 2012] Costa, T.F.; Reis, F.C.; Lima, A.P. Substrate inhibition and allosteric regulation by heparan sulfate of Trypanosoma brucei cathepsin L (2012), Biochim. Biophys. Acta, 1824, 493-501.
[Norbury 2011] Norbury, L.J.; Beckham, S.; Pike, R.N.; Grams, R.; Spithill, T.W.; Fecondo, J.V.; Smooker, P.M. Adult and juvenile Fasciola cathepsin L proteases: different enzymes for different roles (2011), Biochimie, 93, 604-611.
[Adams-Cioaba 2011] Adams-Cioaba, M.A.; Krupa, J.C.; Xu, C.; Mort, J.S.; Min, J. Structural basis for the recognition and cleavage of histone H3 by cathepsin L (2011), Nat. Commun., 2, 197.
[Legowska 2014] Legowska, M.; Wysocka, M.; Burster, T.; Pikula, M.; Rolka, K.; Lesner, A. Ultrasensitive internally quenched substrates of human cathepsin L (2014), Anal. Biochem., 466, 30-37.